Organism: Homo sapiens

Steps in order:

1. Phosphorylation reaction
Equation: MKK4 => MKK4_p {phosphorylated}
Location: cytosol
Catalysed by: MEKK1_act
Where:
  MKK4: any of MAP2K4
  MKK4_p: any of MAP2K4
  MEKK1_act: any of MAP3K1
Next: step 2

2. Phosphorylation reaction
Equation: JNK1 => JNK1_p {phosphorylated}
Location: cytosol
Catalysed by: MKK4_p {phosphorylated}
Where:
  JNK1: any of MAPK8
  JNK1_p: any of MAPK8
Next: step 3

3. Translocation
Equation: JNK1_p {phosphorylated} [cytosol] => JNK1_p {phosphorylated} [nucleus]
Next: step 4

4. Phosphorylation reaction
Equation: c-JUN => c-JUN_p {phosphorylated}
Location: nucleus
Catalysed by: JNK1_p {phosphorylated}, JUN phosphorylation
Where:
  c-JUN: any of JUN
  c-JUN_p: any of JUN

Participating genes (4): JUN, MAP2K4, MAP3K1, MAPK8

Pathway: JNK cascade ( EGF signaling pathway Diagram )
INOH (Pathway Commons 12) MI0017111; GO: JNK cascade (GO:0007254)